Relations of Homo sapiens LINC00458 in Comparative Toxicogenomics Database, through Pathway Commons

LINC00458 is affected by entinostat [PMID 26272509]; panobinostat [PMID 26272509]; phenylmercury acetate [PMID 26272509]; trichostatin A [PMID 26272509]; valproic acid [PMID 25979313, 26272509]; vorinostat [PMID 26272509].